CMP-KDO biosynthesis II (from D-arabinose 5-phosphate)

Organism: Oryza sativa
Source: Plant Reactome R-OSA-1119532; GO: purine deoxyribonucleotide biosynthetic process (GO:0009153)

Parent pathway: Carbohydrate metabolism

CMP-KDO biosynthesis II (from D-arabinose 5-phosphate): CMP-3-deoxy-D-manno-octulosonate biosynthesis
Developed by Gramene.org

Steps in order:

Step 1: 2-dehydro-3-deoxyphosphooctonate aldolase
D-arabinose 5-phosphate is converted into 3-deoxy-D-manno-octulosonate 8-P by enzymatic activity of 3-deoxy-8-phosphooctulonate synthase.
Equation: D-arabinose 5-phosphate + H2O + PEP -> 3-deoxy-D-manno-octulosonate 8-P + Pi
Takes place in: cytosol
Catalysed by: 2-dehydro-3-deoxyphosphooctonate aldolase (LOC_OS12G10784.1) (Os12g0210800), 3-deoxy-8-phosphooctulonate synthase activity (EC 2.5.1.55)
Where:
  D-arabinose 5-phosphate = aldehydo-D-arabinose 5-phosphate
  PEP = phosphonatoenolpyruvate
  3-deoxy-D-manno-octulosonate 8-P = 8-phospho-3-deoxy-D-manno-oct-2-ulosonic acid
Leads to: step 2

Step 2: 3-deoxy-manno-octulosonate-8-phosphatase
3-deoxy-D-manno-octulosonate 8-P is converted into 3-deoxy-D-manno-octulosonate by enzymatic activity of an unknown gene product.
Equation: 3-deoxy-D-manno-octulosonate 8-P + H2O -> 3-deoxy-D-manno-octulosonate + Pi
Takes place in: cytosol
Where:
  3-deoxy-D-manno-octulosonate = keto-3-deoxy-D-manno-octulosonic acid
Leads to: step 3

Step 3: 3-deoxy-manno-octulosonate cytidylyltransferase
3-deoxy-D-manno-octulosonate is converted into CMP-3-deoxy-D-manno-octulosonate by enzymatic activity of 3-deoxy-manno-octulosonate cytidylyltransferase.
Equation: 3-deoxy-D-manno-octulosonate + CTP -> CMP-3-deoxy-D-manno-octulosonate + PPi
Takes place in: cytosol
Catalysed by: 3-deoxy-manno-octulosonate cytidylyltransferase (LOC_OS05G48750.1) (Os05g0561500), 3-deoxy-manno-octulosonate cytidylyltransferase activity (EC 2.7.7.38)
Where:
  CMP-3-deoxy-D-manno-octulosonate = CMP-3-deoxy-alpha-D-manno-octulosonic acid

Genes (2): Os05g0561500, Os12g0210800